Left side:
- 2-deoxy-D-glucose [2-deoxy-D-glucopyranose]: CHEBI:84755; formula C6H12O5, charge 0; SMILES OC[C@H]1OC(O)C[C@@H](O)[C@@H]1O
- ATP [ATP(4−)]: CHEBI:30616; formula C10H12N5O13P3, charge -4; SMILES Nc1ncnc2c1ncn2[C@@H]1O[C@H](COP(=O)([O-])OP(=O)([O-])OP(=O)([O-])[O-])[C@@H](O)[C@H]1O
Right side:
- 2-deoxy-D-glucose 6-phosphate [2-deoxy-D-glucopyranose 6-phosphate(2−)]: CHEBI:84760; formula C6H11O8P, charge -2; SMILES O=P([O-])([O-])OC[C@H]1OC(O)C[C@@H](O)[C@@H]1O
- ADP [ADP(3−)]: CHEBI:456216; formula C10H12N5O10P2, charge -3; SMILES Nc1ncnc2c1ncn2[C@@H]1O[C@H](COP(=O)([O-])OP(=O)([O-])[O-])[C@@H](O)[C@H]1O
- H(+) [hydron]: CHEBI:15378; formula H, charge 1; SMILES [H+]
Reaction SMILES (left to right): OC[C@H]1OC(O)C[C@@H](O)[C@@H]1O.NC1=NC=NC2=C1N=CN2[C@@H]1O[C@H](COP(=O)([O-])OP(=O)([O-])OP(=O)([O-])[O-])[C@@H](O)[C@H]1O>>O=P([O-])([O-])OC[C@H]1OC(O)C[C@@H](O)[C@@H]1O.NC1=NC=NC2=C1N=CN2[C@@H]1O[C@H](COP(=O)([O-])OP(=O)([O-])[O-])[C@@H](O)[C@H]1O.[H+]
Status: approved, chemically balanced.

Literature: PMID:13211595, PMID:3965622, PMID:30222231

These participants make up RHEA:60564: 2-deoxy-D-glucose + ATP = 2-deoxy-D-glucose 6-phosphate + ADP + H(+)
